Jak1 (Janus kinase 1)
Mus musculus, PhosphoSitePlus kinase-substrate dataset

Notation: residue and position, then seven residues on each side, with modifiable residues in lower case

Substrates (5):
- Gsk3b (glycogen synthase kinase 3 beta): Y216 RGEPNVsyICsRYYR in Pkinase (in vivo)
- Il7r (interleukin 7 receptor): Y449 VLNQEEAyVTMSSFY (in vivo)
- Ptpn11 (protein tyrosine phosphatase, non-receptor type 11): Y327 NSKPKKSyIATQGCL in Y_phosphatase (in vivo); Y304 PNEPVSDyINANIIM in Y_phosphatase (in vivo)
- Stat3 (signal transducer and activator of transcription 3): Y705 DPGsAAPyLktkFIC (in vivo, human kinase)
- Stat5a (signal transducer and activator of transcription 5A): Y694 LAKAVDGyVkPQIKQ (in vitro, human kinase)
